ctnnd1 (ZFIN:ZDB-GENE-110208-9)
Organism: Danio rerio
Type: Gene Ontology causal activity model

Annotated activities:
- ctnnd1 acts causally upstream of or within mesodermal cell migration [PMID 22911626]
- ctnnd1 acts causally upstream of or within cell migration involved in gastrulation [PMID 22911626]